MNXR161242: Phospholipid: diacylglycerol acyltransferase (16:1(9Z)/20:5(5Z,8Z,11Z,14Z,17Z)/20:4(5Z,8Z,11Z,14Z))

Reaction: 1,2-Diacyl-sn-glycerol(16:1(9Z)/20:5(5Z,8Z,11Z,14Z,17Z)) (MNXM1091529) + Phosphatidylethanolamine(22:6(4Z,7Z,10Z,13Z,16Z,19Z)/20:4(5Z,8Z,11Z,14Z)) (MNXM1093919) = 1-22:6(4Z,7Z,10Z,13Z,16Z,19Z)-2-lysophosphatidylethanolamine (MNXM1091658) + Triacylglycerol (16:1(9Z)/20:5(5Z,8Z,11Z,14Z,17Z)/20:4(5Z,8Z,11Z,14Z)) (MNXM1094209)
Not balanced or not checked.
Compounds:
- 1,2-Diacyl-sn-glycerol(16:1(9Z)/20:5(5Z,8Z,11Z,14Z,17Z)) (MNXM1091529; biggM:12dgr1619Z205n3)
- Phosphatidylethanolamine(22:6(4Z,7Z,10Z,13Z,16Z,19Z)/20:4(5Z,8Z,11Z,14Z)) (MNXM1093919; biggM:pe226n3204n6)
- 1-22:6(4Z,7Z,10Z,13Z,16Z,19Z)-2-lysophosphatidylethanolamine (MNXM1091658; biggM:1agpe226)
- Triacylglycerol (16:1(9Z)/20:5(5Z,8Z,11Z,14Z,17Z)/20:4(5Z,8Z,11Z,14Z)) (MNXM1094209; biggM:tag1619Z205n3204n6)

The same reaction in each source database:
- BiGG PLDAGAT_HDE_EPA_ARA_PE_16_c (Phospholipid: diacylglycerol acyltransferase (16:1(9Z)/20:5(5Z,8Z,11Z,14Z,17Z)/20:4(5Z,8Z,11Z,14Z))): 1-22:6(4Z,7Z,10Z,13Z,16Z,19Z)-2-lysophosphatidylethanolamine + Triacylglycerol (16:1(9Z)/20:5(5Z,8Z,11Z,14Z,17Z)/20:4(5Z,8Z,11Z,14Z)) = 1,2-Diacyl-sn-glycerol(16:1(9Z)/20:5(5Z,8Z,11Z,14Z,17Z)) + Phosphatidylethanolamine(22:6(4Z,7Z,10Z,13Z,16Z,19Z)/20:4(5Z,8Z,11Z,14Z))
